carbon disulfide oxidation II (aerobic)

Organisms with evidence: Thiobacillus thioparus, Homo sapiens, Acidianus sp. A1-3
Source: MetaCyc
The source copy stores no step order; order and directions below are inferred from shared metabolites.

Identifier: PWY-5336
Synonyms: carbon disulphide oxidation
Pathway class: Carbon Disulfide Degradation
Expected taxonomic range: Bacteria

Reactions in order:
1. carbon disulfide + oxygen + 2 NADH + 2 H+ => carbonyl sulfide + hydrogen sulfide + H2O + 2 NAD+ (EC 1.8.1.-; RXN-8272)
   enzyme: carbon disulfide oxygenase, gene not recorded
2. carbonyl sulfide + H2O => CO2 + hydrogen sulfide (EC 3.13.1.7; RXN-1901)
   enzyme: carbonyl sulfide hydrolase [Thiobacillus thioparus], encoded by cos (H1AAP2); cofactors: Zn2+
   enzyme: carbonyl sulfide hydrolase [Homo sapiens], encoded by CA1 (P00915); located in extracellular space, cytoplasm
   enzyme: carbonyl sulfide hydrolase [Acidianus sp. A1-3], encoded by csh (G0WXL9); cofactors: Zn2+

Genes (3): cos, CA1, csh
